Organism: Dinoroseobacter shibae (strain DSM 16493 / NCIMB 14021 / DFL 12)

Sub-pathway: D-glyceraldehyde 3-phosphate from glycerone phosphate
Step 1 of 1: Triosephosphate isomerase, gene tpiA (Dshi_2078), UniProt A8LPW1, EC 5.3.1.1
  D-glyceraldehyde 3-phosphate = dihydroxyacetone phosphate [RHEA:18585]
  Location: Cytoplasm
  Function: Involved in the gluconeogenesis. Catalyzes stereospecifically the conversion of dihydroxyacetone phosphate (DHAP) to D-glyceraldehyde-3-phosphate (G3P).
  Evidence for the pathway: by sequence model

Sub-pathway: pyruvate from D-glyceraldehyde 3-phosphate
Step 2 of 5: Phosphoglycerate kinase, gene pgk (Dshi_2155), UniProt A8LQM4, EC 2.7.2.3
  (2R)-3-phosphoglycerate + ATP = (2R)-3-phospho-glyceroyl phosphate + ADP [RHEA:14801]
  Location: Cytoplasm
  Evidence for the pathway: by sequence model
Step 3 of 5: 2,3-bisphosphoglycerate-independent phosphoglycerate mutase, gene gpmI (Dshi_0089), UniProt A8LKJ5, EC 5.4.2.12
  (2R)-2-phosphoglycerate = (2R)-3-phosphoglycerate [RHEA:15901]
  Cofactors: Mn(2+)
  Evidence for the pathway: by sequence model
Step 4 of 5: Enolase, gene eno (Dshi_2145), UniProt A8LQL4, EC 4.2.1.11
  (2R)-2-phosphoglycerate = phosphoenolpyruvate + H2O [RHEA:10164]
  Cofactors: Mg(2+)
  Location: Cytoplasm. Secreted. Cell surface
  Function: Catalyzes the reversible conversion of 2-phosphoglycerate (2-PG) into phosphoenolpyruvate (PEP). It is essential for the degradation of carbohydrates via glycolysis.
  Evidence for the pathway: by sequence model

Pathway: glycolysis (carbohydrate degradation) in Dinoroseobacter shibae (strain DSM 16493 / NCIMB 14021 / DFL 12).
